Eif4a3 (MGI:MGI:1923731)
Organism: Mus musculus
Type: Gene Ontology causal activity model

Annotated activities:
- Eif4a3 acts causally upstream of or within positive regulation of transcription by RNA polymerase II [direct assay: PMID 18480465]
- Eif4a3 acts causally upstream of or within positive regulation of mRNA splicing, via spliceosome [mutant phenotype: PMID 18480465]
Other statements:
- Eif4a3 (located in nucleus) [direct assay: PMID 18480465]